Target: HBB
Organism: Homo sapiens
Identifier: P68871
Protein name: Hemoglobin subunit beta

Regulation collected from pathway and interaction resources:
- HP (Haptoglobin) inhibits HBB [BioGRID, HINT, HPRD, SIGNOR; PMID 7378053, 25410714, 25497229, 9315856]
- ARSA (Arylsulfatase A) activates HBB [SIGNOR; PMID 237937]
- NCL (Nucleolin) activates HBB [SIGNOR; PMID 16508016]
- Signalling regulators without a cited paper, each activates HBB: GATA1, KLF1, LMLN [Wang]
- KLF1 (Krueppel-like factor 1) induces transcription of HBB [ARACNe-GTEx, ExTRI, GEREDB, JASPAR, NTNU.Curated, SIGNOR, TRRUST, DoRothEA confidence B; PMID 10468560, 10535918, 10575545, 10652365, 10706605, 10990462, 11238130, 11259590, 11287616, 12556498, 14764531, 15384985, 15833715, 16705186, 19220418, 19251649, 20676097, 21220744, 21539536, 21610079, 7682653, 7753194, 7829533, 8195185, 8901569, 8916973, 8918890, 8924208, 9207479, 9418858, 9422764, 9545245, 9603943, 9668528, 9707565, 9778250]
- GATA1 (Erythroid transcription factor) induces transcription of HBB [ARACNe-GTEx, DoRothEA-A, ENCODE-proximal, ExTRI, HTRI, HTRIdb, NTNU.Curated, ORegAnno, TRRUST, DoRothEA confidence A; PMID 12193659, 12379744, 12556492, 12556498, 14695898, 15358512, 1559609, 15833715, 17196618, 18586828, 20564185, 21220744, 22164220, 2461328, 2911469, 3243278]
- NFE2 (Transcription factor NF-E2 45 kDa subunit) induces transcription of HBB [ExTRI, GEREDB, NTNU.Curated, SIGNOR; PMID 10891470, 12000849, 12031797, 12379744, 12582249, 16287851, 18308612, 7918632, 9478996, 9558374]
- DLX4 (Homeobox protein DLX-4) induces transcription of HBB [ExTRI, HTRI, HTRIdb, DoRothEA confidence D; PMID 11707330, 11909945, 15308321, 17133428, 18656399, 1984681]
- BACH1 (Transcription regulator protein BACH1) represses transcription of HBB [ExTRI, GEREDB, GOA, NTNU.Curated; PMID 14660636, 15175654, 15809329, 16824198, 8887638]
- USF1 (Upstream stimulatory factor 1) induces transcription of HBB [ExTRI, NTNU.Curated; PMID 12000849, 16943425, 17970752, 19491096, 19704006]
- MYC (Myc proto-oncogene protein) induces transcription of HBB [ExTRI, GEREDB, HTRI, HTRIdb, NTNU.Curated, DoRothEA confidence D; PMID 12695333, 1904416, 24725430]
- NFE2L2 (Nuclear factor erythroid 2-related factor 2) induces transcription of HBB [ExTRI, TRRUST, DoRothEA confidence D; PMID 15206576, 15469687, 7937919]
- NR2F2 (COUP transcription factor 2) represses transcription of HBB [NTNU.Curated; PMID 16943425, 17970752]
- POU2F2 (POU domain, class 2, transcription factor 2) induces transcription of HBB [ExTRI, GEREDB, TRRUST, DoRothEA confidence D; PMID 2302733, 2853685]
- BACH2 (Transcription regulator protein BACH2) represses transcription of HBB [GOA; PMID 8887638]
- BCL11A (BCL11 transcription factor A) represses transcription of HBB [Pavlidis2021; PMID 23576758]
- CEBPB (CCAAT/enhancer-binding protein beta) induces transcription of HBB [ExTRI, TRRUST, DoRothEA confidence D; PMID 15833715]
- CEBPG (CCAAT/enhancer-binding protein gamma) induces transcription of HBB [ExTRI, TRRUST, DoRothEA confidence D; PMID 15833715]
- EPAS1 (Endothelial PAS domain-containing protein 1) induces transcription of HBB [SIGNOR; PMID 20534544]
- ESR2 (Estrogen receptor beta) induces transcription of HBB [HTRI, HTRIdb, DoRothEA confidence D; PMID 20034404]
- ETV6 (Transcription factor ETV6) induces transcription of HBB [SIGNOR; PMID 15958056]
- FGF2 (Fibroblast growth factor 2) represses transcription of HBB [SIGNOR; PMID 8142649]
- KLF8 (Krueppel-like factor 8) represses transcription of HBB [GOA, SIGNOR; PMID 10756197]
- NFE2L1 (Endoplasmic reticulum membrane sensor NFE2L1) induces transcription of HBB [ExTRI, GEREDB, NTNU.Curated; PMID 9087432]
- NFE2L3 (Nuclear factor erythroid 2-related factor 3) induces transcription of HBB [ExTRI, NTNU.Curated; PMID 10037736]
- NFYA (Nuclear transcription factor Y subunit alpha) induces transcription of HBB [TRRUST, DoRothEA confidence D; PMID 15833715]
- NFYB (Nuclear transcription factor Y subunit beta) induces transcription of HBB [TRRUST, DoRothEA confidence D; PMID 15833715]
- NFYC (Nuclear transcription factor Y subunit gamma) induces transcription of HBB [TRRUST, DoRothEA confidence D; PMID 15833715]
- RBPJ (Recombining binding protein suppressor of hairless) induces transcription of HBB [TFactS; PMID 15979417]
- STAT5A (Signal transducer and activator of transcription 5A) induces transcription of HBB [SIGNOR; PMID 9168989]
- Small molecules without a cited paper, each acts on HBB: 2723601, 3385, 60700, 667490, 9444 [CancerDrugsDB]
- Binding partners, no direction known: HBA1 [BioGRID, HINT, HPRD, HuRI, IntAct, Lit-BM-17, SPIKE; PMID 6644819, 10390349, 10512707, 10698631, 10794410, 10930827, 10930828, 11316875, 11724557, 11914488, 12077435, 12122004, 12454461, 12454462, 12659864, 12773618, 1390648, 1453464, 14705937, 1512262, 15236579, 15341482, 15495251, 1552945, 1567857, 15751957, 15835899, 15858266, 15938624, 1618774, 16403522, 16765986, 17060917, 17990881, 18630930, 1896430, 19365817, 20230836, 21123872, 21193395, 21636902, 21863786, 21917915, 2370669, 2383372, 23901897, 24149619, 24425866, 24635037, 24769418, 25061917, 25287606, 25410714, 25497229, 25974708, 26057669, 26582149, 26671256, 27083048, 27085422, 27378309, 2738915, 27529207, 28213526, 28337324, 28665412, 28858508, 28931607, 29109153, 29127281, 29246762, 29634905, 29655608, 29997244, 30289405, 30289410, 30833564, 31840728, 32071219, 32679799, 33049600, 33205981, 33219275, 33356244, 33661300, 33723266, 34907237, 35357971, 35625623, 36296435, 36522503, 36693107, 36960712, 37398436, 37406385, 4008491, 6726807, 7373648, 7723849, 7929044, 8377203, 8448109, 8639491, 8639677, 8642597, 8647854, 8980683, 9032082, 9223274, 9325099, 9441940, 9521756, 9649306, 9761903, 9830011, 9843411, 9876125, 9894000, 16169070, 32296183, 6683087, 16189514]; HBB [HINT, HPRD; PMID 10080899, 10390349, 10698631, 10794410, 10930827, 11724557, 12077435, 12659864, 12773618, 1390648, 1453464, 14705937, 1512262, 15236579, 15341482, 15495251, 15835899, 15858266, 15938624, 16403522, 17060917, 1896430, 19365817, 21123872, 21193395, 2383372, 23901897, 24100324, 24425866, 24635037, 25287606, 25974708, 26671256, 27083048, 27378309, 27529207, 28337324, 28665412, 28858508, 28931607, 29109153, 29127281, 29246762, 29634905, 29655608, 29857171, 30289405, 30289410, 30833564, 31840728, 32071219, 32679799, 33049600, 33205981, 33219275, 33356244, 33661300, 33723266, 34907237, 35357971, 35625623, 36296435, 36522503, 36693107, 36960712, 37406385, 4008491, 6644819, 6726807, 7723849, 8114096, 8114097, 8377203, 8642597, 9223274, 9325099]; HBZ [HINT, HPRD, HuRI, IntAct, SPIKE; PMID 11747442, 24100324, 25502805, 11159543, 31515488, 32296183, 16189514]

Intercellular roles and location: ecm, extracellular, intracellular